Relations of Homo sapiens TNNC2 in Comparative Toxicogenomics Database, through Pathway Commons
Gene-to-gene relations here were derived automatically, often by joining two papers through a shared chemical. They need not mean that one gene acts on the other.

TNNC2 has its expression controlled by INS [PMID 28628672]; NOG [PMID 27188386].
TNNC2 is affected by 17beta-estradiol [PMID 15364205, 22574217]; 3-isobutyl-1-methyl-7H-xanthine [PMID 28628672]; Arsenic [PMID 25304211]; Lactic Acid [PMID 30851411]; Licochalcone B [PMID 33647349]; Resveratrol [PMID 23557933]; aristolochic acid A [PMID 33212167]; benzo[a]pyrene [PMID 27901495]; benzo[e]pyrene [PMID 30157460]; bisphenol A [PMID 28628672]; carbamazepine [PMID 25979313]; cisplatin [PMID 27392435]; copper(II) sulfate [PMID 19549813]; dexamethasone [PMID 28628672]; dorsomorphin [PMID 27188386]; entinostat [PMID 26272509, 27188386]; indometacin [PMID 28628672]; methapyrilene [PMID 30157460]; methylmercury chloride [PMID 28001369]; propanal [PMID 26079696]; triclosan [PMID 30510588]; urethane [PMID 28818685]; valproic acid [PMID 25979313, 35594946, 37505509].